A drug

Properties:
* Formula: C8H12N2
* Exact mass: 136.1000
* Mol weight: 136.19

Efficacy:
* Antivertigo, Vasodilator, Antihistaminic

Targets:
* HRH1
* HRH3

Pathways of the targets:
* Calcium signaling pathway (hsa04020)
* Neuroactive ligand-receptor interaction (hsa04080)

Interactions:
* Drug interaction

Class:
* Anti-allergic agent
* DG01557  Histamine receptor antagonist
* DG01556  Histamine receptor H3 antagonist

The drug described above: Betahistine (INN)
KEGG drug D07522
Also called: Vestibo (TN)

Classification:
* Anatomical Therapeutic Chemical (ATC) classification > N NERVOUS SYSTEM > N07 OTHER NERVOUS SYSTEM DRUGS > N07C ANTIVERTIGO PREPARATIONS > N07CA Antivertigo preparations > N07CA01 Betahistine
* Drug groups > Anti-allergic agent > DG01557  Histamine receptor antagonist > DG01556  Histamine receptor H3 antagonist > DG01004  Betahistine
* Target-based classification of drugs > G Protein-coupled receptors > Rhodopsin family > Histamine > HRH1
* Target-based classification of drugs > G Protein-coupled receptors > Rhodopsin family > Histamine > HRH3

Comment:
* ATC code: N07CA01
* Chemical structure group: DG01004
* Product (DG01004): D01592<JP>

Cross-references:
* CAS: 5638-76-6
* PubChem: 51091845
* LigandBox: D07522
* NIKKAJI: J8.042J
